Pathway figure: Conversion of vitamin K (VK) 1 to VK2, production of dihydro-VK1, the VK cycle, and Gamma-glutamyl carboxylation
Paper: Canola and hydrogenated soybean oils accelerate ectopic bone formation induced by implantation of bone morphogenetic protein in mice. Yoko Hashimoto, et al. Toxicol Rep. 2014;1:955-962. PMC5598561, Fig. 1
Automatic matches of the figure's words to Homo sapiens gene names (unchecked): GDF1, GDF2, GDF7, GDF5, GDF3, BMP8B, BMP10, BMP3, BMP1, BMP4, BMP15, BMP2, BMP7, GLA, BMP8A, GDF6, BMP5, BMP6

Caption: Conversion of vitamin K (VK) 1 to VK2, production of dihydro-VK1, the VK cycle, and γ-glutamyl carboxylation. (A) VK1, but not dihydro-VK1, is enzymatically converted into VK2 (MK-4) via VK3 , , ; VK1 is converted to dihydro-VK1 by the partial hydrogenation process . (B) The active form of VK (VK hydroquinone) is synthesized by the reduction of VK quinone (VK1, VK2, and dihydro-VK1) . (C) Gla proteins are synthesized from Glu proteins by γ-glutamyl carboxylase via a VK hydroquinone-dependent synthesis pathway.
